Organism: Homo sapiens
Source: HGNC, functional category of intercellular communication
Parent category: receptor

Members (5):
1. HTR3A, HTR3B, HTR3C, HTR3D, HTR3E

Category: 5ht ionotropic